(4-(m-Chlorophenylcarbamoyloxy)-2-butynyl)trimethylammonium Chloride
Rattus norvegicus, Comparative Toxicogenomics Database, MeSH D008455

Interactions in context:
- (4-(m-Chlorophenylcarbamoyloxy)-2-butynyl)trimethylammonium Chloride binds to and results in increased activity of CHRM1 protein (PMID 19967050)
- [(4-(m-Chlorophenylcarbamoyloxy)-2-butynyl)trimethylammonium Chloride binds to CHRM1 protein] which results in increased abundance of Nitric Oxide (PMID 18991861)
- [(4-(m-Chlorophenylcarbamoyloxy)-2-butynyl)trimethylammonium Chloride binds to CHRM1 protein] which results in increased oxidation of Lipids (PMID 18991861)
- Misoprostol inhibits the reaction [(4-(m-Chlorophenylcarbamoyloxy)-2-butynyl)trimethylammonium Chloride binds to and results in increased activity of CHRM1 protein] (PMID 2459756)
- Resveratrol inhibits the reaction [(4-(m-Chlorophenylcarbamoyloxy)-2-butynyl)trimethylammonium Chloride binds to and results in increased activity of CHRM1 protein] (PMID 19967050)
